Proteins that act on one lipid class (a kind of Sulfohexosyl ceramide), from SwissLipids.
SMILES: CCCCCCCCCCCCC\C=C\[C@@H](O)[C@H](CO[C@@H]1O[C@H](CO)[C@H](O)[C@H](OS([O-])(=O)=O)[C@H]1O)NC([*])=O

Proteins acting on it or on its members in Homo sapiens (Human): GAL3ST1 (Galactosylceramide sulfotransferase), ARSA (Arylsulfatase A)
Proteins acting on it or on its members in Mus musculus (Mouse): Arsa (Arylsulfatase A)

This is Sulfogalactosyl ceramide (d18:1(4E)).